Compound: Amarogentin
KEGG compound C09767

[Properties]
- Formula: C29H30O13
- Exact mass: 586.1686
- Mol weight: 586.54

[Classification]
- Glycosides > O-glycosides > Iridoid glycosides

[Cross-references]
- CAS: 21018-84-8
- PubChem: 11955
- ChEBI: 2622
- KNApSAcK: C00003070
- J-GLOBAL: J16.196I
